YDL241W (SGD:S000002400)
Organism: Saccharomyces cerevisiae S288C
Type: Gene Ontology causal activity model

Annotated activities:
- YDL241W has no recorded molecular function [GO_REF:0000015]
- YDL241W has no recorded biological process [GO_REF:0000015]
Other statements:
- YDL241W (located in endoplasmic reticulum) [PMID 26928762]